Pathway figure: p53 and ARF: Unexpected players in autophagy
Paper: p53 and ARF: Unexpected players in autophagy. Gregor M. Balaburski, et al. Trends Cell Biol. ;20(6):363-369. PMC2891045, F1
Automatic matches of the figure's words to Homo sapiens gene names (unchecked): TP53, CDKN2A, MDM2

Caption: A) In the p53-ARF-MDM2 pathway in cancer, oncogenes transcriptionally induce ARF, which binds and inhibits MDM2, leading to stabilization of p53. In two feedback loops, p53 positively regulates MDM2 transcription, and negatively regulates ARF transcription.B) In the p53-ARF axis in autophagy, p53 and ARF positively regulate autophagy in stressed cells. In contrast, in the unstressed cell, p53 negatively regulates ARF via transcriptional repression, and it also negatively regulates autophagy.
